MNXR119929: reaction in the MetaNetX namespace

Reaction: gamma-L-glutamyl-(S)-2-carboxypropyl-L-cysteine + H(+) = formate + N-gamma-Glutamyl-S-trans-(1-propenyl)cysteine
Mass and charge balanced.
EC numbers: 4.1.99

The same reaction in each source database:
- MetaCyc RXN-16191: gamma-L-glutamyl-(S)-2-carboxypropyl-L-cysteine => gamma-L-glutamyl-(S)-trans-1-propenyl-L-cysteine + formate
- ModelSEED rxn46117: gamma-L-glutamyl-(S)-2-carboxypropyl-L-cysteine = Formate + gamma-glutamyl cysteine peptide
